Pseudouridine kinase (psuK, b2166, UniProt P30235)

Organism: Escherichia coli K-12 MG1655
EC: 2.7.1.83
General function: Carbohydrate transport and metabolism
Specific function: Catalyzes the phosphorylation of pseudouridine to pseudouridine 5'-phosphate (PsiMP)

Reactions:
Pseudouridine + Adenosine triphosphate => Pseudouridine 5'-phosphate + Adenosine diphosphate + Hydrogen ion + ADP

Metabolites:
Adenosine triphosphate; ADP; Hydrogen ion; Pseudouridine; Pseudouridine 5'-phosphate

References:
PMID 9278503, PMID 16738553, PMID 18591240, PMID 3076173